MNXR156202: CDP-ethanolamine: diacylglycerol ethanolamine phosphotransferase (22:6(4Z,7Z,10Z,13Z,16Z,19Z)/16:1(9Z))

Reaction: 1,2-Diacyl-sn-glycerol(22:6(4Z,7Z,10Z,13Z,16Z,19Z)/16:1(9Z)) (MNXM1091578) + CDP-ethanolamine (MNXM1103456) = Phosphatidylethanolamine(22:6(4Z,7Z,10Z,13Z,16Z,19Z)/16:1(9Z)) (MNXM1093913) + CMP (MNXM1103302)
Not balanced or not checked.

The same reaction in each source database:
- BiGG ETHAPT_DHA_HDE_c (CDP-ethanolamine: diacylglycerol ethanolamine phosphotransferase (22:6(4Z,7Z,10Z,13Z,16Z,19Z)/16:1(9Z))): CMP C9H12N3O8P + H+ + Phosphatidylethanolamine(22:6(4Z,7Z,10Z,13Z,16Z,19Z)/16:1(9Z)) = CDPethanolamine C11H19N4O11P2 + 1,2-Diacyl-sn-glycerol(22:6(4Z,7Z,10Z,13Z,16Z,19Z)/16:1(9Z))
